Camk2a
Rattus norvegicus, iPTMnet

Note: the organism is that of the substrates

Substrates (phosphorylation sites) (1):
- Camk2a (calcium/calmodulin-dependent protein kinase II alpha): T286 (RLIMS-P); T286 (UniProt); PMID 1849884, 2842767
